Candidate Homo sapiens genes, from OCR of the figure and alias matching: EGFR, GRB2, BRAF, GSK3B, APC, MTOR, CTNNB1
Candidate Mus musculus genes, from OCR of the figure and alias matching: Egfr, Grb2, ras, Braf, Gsk3b, Apc, Mtor, Ctnnb1

Caption: Activation of the mitogen-activated protein kinase (RAS-RAF-mitogen-activated protein kinase kinase-extracellular signal-regulated kinase) pathway due to BRAF V600 mutations and current targeted therapy options for metastatic colorectal cancer patients bearing these mutations. A: In healthy cells, a growth factor binds to and activates receptor tyrosine kinases on the cell membrane, inducing their dimerization. Then, the Grb2/Sos complex is recruited to the membrane to initiate RAS activation. Activated RAS triggers dimerization (i.e., BRAF-BRAF or BRAF-CRAF) and activation of RAF proteins. RAF proteins activate the mitogen-activated protein kinase kinase-extracellular signal-regulated kinase (MEK-ERK) pathway to promote cell proliferation and survival; and B: In colorectal cancer cells bearing a BRAF V600 mutation, mutant BRAF proteins can signal as a monomer and potently activate the MEK-ERK pathway in a RAS independent manner, which accelerates tumor formation and progression. Drugs targeting BRAF (BRAF inhibitor) and MEK (MEK inhibitor) are currently used in the treatment of BRAF-mutant metastatic colorectal cancer (mCRC). The use of BRAF inhibitors suppresses the negative feedback from ERK to the epidermal growth factor receptor, resulting in the mitogen-activated protein kinase reactivation and the treatment resistance. Triplet inhibition of epidermal growth factor receptor, BRAF, and MEK is an emerging therapeutic approach for patients with BRAF-mutant mCRC. Crosstalk between the mitogen-activated protein kinase pathway and the PI3K and Wnt pathways can play a role in the survival of BRAF-mutant CRC cells and their resistance to BRAF inhibition. The PI3K and Wnt inhibitors may be part of the future treatment of BRAF-mutant mCRC.
Paper: Contemporary treatment approaches for metastatic colorectal cancer driven by BRAF V600 mutations. Ozkan Kanat, et al. World J Gastrointest Oncol. 2020 Oct 15;12(10):1080-1090. PMC7579731, F1
Pathway figure: Contemporary treatment approaches for metastatic colorectal cancer driven by BRAF V600 mutations
